Organism: Homo sapiens
Source: UniProt tissue, tissue

Members (10):
- ACKR3, ADAMTS20, BAGE, IRF6, KNG1, MIA2, PEG10, PPIAL4A, TCHP, VRK2

Category: Breast carcinomas